Pathway figure: Schematic diagram illustrating the interplay between metabolic reprogramming and epigenetic regulation in the pathogenesis of Takayasu arteritis (TAK)
Paper: Metabolic–Epigenetic Crosstalk in Takayasu Arteritis: The ANK2–MAVS–IL-8 Axis as a Novel Therapeutic Paradigm. Tianjian Xie, et al. Int J Mol Sci. 2026 Apr;27(7). PMC13073623, F1
Text mining of the figure suggests these Homo sapiens genes: ANK2, MAVS, MTOR, CD4, CGAS, PFKFB3

Caption: Schematic diagram illustrating the interplay between metabolic reprogramming and epigenetic regulation in the pathogenesis of Takayasu arteritis (TAK). In vascular smooth muscle cells, mutations in the ANK2 gene lead to mitochondrial stress and hyperpolarization of the mitochondrial membrane potential, inducing the accumulation of reactive oxygen species (ROS) and mitochondrial antiviral-signaling protein (MAVS) oligomerization. Mitochondrial metabolic reprogramming, through metabolites such as acetyl-CoA and lactate, affects epigenetic modifications of DNA and histones, thereby promoting the proliferation and migration of vascular smooth muscle cells. The release of mitochondrial DNA (mtDNA) activates the cGAS-STING signaling pathway, which in turn activates the downstream nuclear factor kappa B (NF-κB) signaling pathway, ultimately leading to increased expression of the pro-inflammatory cytokines IL-6 and IL-8. These pro-inflammatory factors recruit immune cells, such as T cells, neutrophils, and macrophages, causing infiltration of the vessel wall. T cells, regulated by the mTOR signaling pathway, undergo metabolic reprogramming toward glycolysis; their metabolic products are released into the microenvironment and may act on vascular smooth muscle cells to influence their epigenetic modifications. Activated and proliferating T cells release interferon-gamma (IFN-γ), which upregulates 6-phosphofructo-2-kinase/fructose-2,6-bisphosphatase 3 (PFKFB3) activity in macrophages, promoting glycolysis and thereby diminishing oxidative phosphorylation. The persistent crosstalk between vascular smooth muscle cells and immune cells within the vessel ultimately leads to sustained inflammatory cell infiltration, wall thickening, luminal narrowing, and increased vascular permeability
